Ubiquinone biosynthesis in Shewanella sediminis (strain HAW-EB3)

Class: Cofactor biosynthesis

Member: 4-hydroxybenzoate octaprenyltransferase, gene ubiA (Ssed_0468), UniProt A8FQF8, EC 2.5.1.39
  all-trans-octaprenyl diphosphate + 4-hydroxybenzoate = 4-hydroxy-3-(all-trans-octaprenyl)benzoate + diphosphate [RHEA:27782]
  Cofactors: Mg(2+)
  Location: Cell inner membrane; Multi-pass membrane protein
  Function: Catalyzes the prenylation of para-hydroxybenzoate (PHB) with an all-trans polyprenyl group. Mediates the second step in the final reaction sequence of ubiquinone-8 (UQ-8) biosynthesis, which is the condensation of the polyisoprenoid side chain with PHB, generating the first membrane-bound Q intermediate 3-octaprenyl-4-hydroxybenzoate.
  Evidence for the pathway: by sequence model
Member: 3-octaprenyl-4-hydroxybenzoate carboxy-lyase, gene ubiD (Ssed_0505), UniProt A8FQJ5, EC 4.1.1.98
  a 4-hydroxy-3-(all-trans-polyprenyl)benzoate + H(+) = a 2-(all-trans-polyprenyl)phenol + CO2 [RHEA:41680]
  Cofactors: prenylated FMN, Mn(2+)
  Location: Cell membrane; Peripheral membrane protein
  Evidence for the pathway: by sequence model
Member: Ubiquinone/menaquinone biosynthesis C-methyltransferase UbiE, gene ubiE (Ssed_4096), UniProt A8G0S7, EC 2.1.1.163, 2.1.1.201
  a 2-demethylmenaquinol + S-adenosyl-L-methionine = a menaquinol + S-adenosyl-L-homocysteine + H(+) [RHEA:42640]
  a 2-methoxy-6-(all-trans-polyprenyl)benzene-1,4-diol + S-adenosyl-L-methionine = a 5-methoxy-2-methyl-3-(all-trans-polyprenyl)benzene-1,4-diol + S-adenosyl-L-homocysteine + H(+) [RHEA:28286]
  Evidence for the pathway: by sequence model
